MNXR170233: reaction in the MetaNetX namespace

Reaction: N(6),N(6),N(6)-trimethyl-L-lysyl-[protein] (MNXM1090751) + S-adenosyl-L-homocysteine (MNXM1102167) = N(6),N(6)-dimethyl-L-lysyl-[protein] (MNXM1090752) + S-adenosyl-L-methionine (MNXM1363767)
Not balanced or not checked.

The same reaction in each source database:
- Rhea 54200: N(6),N(6)-dimethyl-L-lysyl-[protein] + S-adenosyl-L-methionine = N(6),N(6),N(6)-trimethyl-L-lysyl-[protein] + S-adenosyl-L-homocysteine + H(+)
